A KEGG ortholog group

Functional classification
  KEGG Orthology (KO) > Brite Hierarchies > Protein families: metabolism > Peptidases and inhibitors
  Peptidases and inhibitors > Cysteine peptidases > Family C69

The ortholog described above: dipeptidase
KEGG ortholog K08659
Symbol: pepDA, pepDB
EC: 3.4.-.-

References
  Dudley EG et al. Sequencing, distribution, and inactivation of the dipeptidase A gene (pepDA) from Lactobacillus helveticus CNRZ32. J Bacteriol 178:701-4 (1996) PMID:8550503
